CEP57: innate immunity interactions
Curated in InnateDB. Organism: Homo sapiens.

- APP physically associates with CEP57 (physical association). protein array, PMID 21832049
- SUZ12 physically associates with CEP57 (physical association). anti bait coimmunoprecipitation, epithelial cell, prostate gland, PMID 24457600